Chondroitin sulfate degradation in Mus musculus
Subsystem of iMM1415, a genome-scale metabolic model of Mus musculus. It holds 44 reactions and 10 genes.

- Chondroitin sulfate A (GalNAc4S-GlcA) proteoglycan + H2O => Protein-linked serine residue (glycosaminoglycan attachment site) + Chondroitin sulfate A (GalNAc4S-GlcA), free chain in the lysosome. Chondroitin sulfate A proteoglycan protease, lysosome (endosome), no gene assigned. MetaNetX MNXR96921.
- Chondroitin sulfate A (GalNAc4S-GlcA), free chain + 2 H2O => N-Acetyl-D-galactosamine + Chondroitin sulfate A (GalNAc4S-GlcA), degradation product 2 + H+ + Sulfate in the lysosome. Beta-N-acetylhexosaminidase A, lysosomal, encoded by Hexa or (Hexa and Hexb). MetaNetX MNXR101846.
- Chondroitin sulfate A (GalNAc4S-GlcA), degradation product 2 + H2O => Chondroitin sulfate A (GalNAc4S-GlcA), degradation product 3 + D-Glucuronate in the lysosome. Beta-glucuronidase, lysosomal, encoded by Gusb. MetaNetX MNXR100158.
- Chondroitin sulfate A (GalNAc4S-GlcA), degradation product 3 + H2O <=> Chondroitin sulfate A (GalNAc4S-GlcA), degradation product 4 + H+ + Sulfate in the lysosome. N-acetylgalactosamine-4-sulfatase, lysosomal, encoded by Arsb or Arsb. MetaNetX MNXR104180.
- Chondroitin sulfate A (GalNAc4S-GlcA), degradation product 4 + H2O => N-Acetyl-D-galactosamine + Chondroitin sulfate A (GalNAc4S-GlcA), degradation product 5 in the lysosome. Beta-N-acetylhexosaminidase, lysosomal, encoded by (Hexa and Hexb) or Hexa or Hexb. MetaNetX MNXR101828.
- Chondroitin sulfate A (GalNAc4S-GlcA), degradation product 5 + 4 H2O => 2 D-Galactose + D-Glucuronate + H+ + Sulfate + D-Xylose in the lysosome. Degradation of proteoglycan linkage region, lysosomal, no gene assigned. MetaNetX MNXR101072.
- Chondroitin sulfate A (GalNAc4S-GlcA), free chain + H2O <=> Chondroitin sulfate A (GalNAc4S-GlcA), degradation product 1 + H+ + Sulfate in the lysosome. N-acetylgalactosamine-4-sulfatase, lysosomal, encoded by Arsb or Arsb. MetaNetX MNXR104179.
- Chondroitin sulfate A (GalNAc4S-GlcA), degradation product 1 + H2O => N-Acetyl-D-galactosamine + Chondroitin sulfate A (GalNAc4S-GlcA), degradation product 2 in the lysosome. Beta-N-acetylhexosaminidase, lysosomal, encoded by (Hexa and Hexb) or Hexa or Hexb. MetaNetX MNXR101819.
- Chondroitin sulfate B / dermatan sulfate (IdoA2S-GalNAc4S), free chain + H2O <=> Chondroitin sulfate B / dermatan sulfate (IdoA2S-GalNAc4S), degradation product 1 + H+ + Sulfate in the lysosome. N-acetylgalactosamine-4-sulfatase, lysosomal, encoded by Arsb or Arsb. MetaNetX MNXR104181.
- Chondroitin sulfate B / dermatan sulfate (IdoA2S-GalNAc4S), degradation product 1 + H2O => N-Acetyl-D-galactosamine + Chondroitin sulfate B / dermatan sulfate (IdoA2S-GalNAc4S), degradation product 2 in the lysosome. Beta-N-acetylhexosaminidase, lysosomal, encoded by Hexa or (Hexa and Hexb) or Hexb. MetaNetX MNXR101829.
- Chondroitin sulfate B / dermatan sulfate (IdoA2S-GalNAc4S), degradation product 2 + H2O => Chondroitin sulfate B / dermatan sulfate (IdoA2S-GalNAc4S), degradation product 3 + H+ + Sulfate in the lysosome. Iduronate-2-sulfatase, lysosomal, encoded by Ids or Ids. MetaNetX MNXR104161.
- Chondroitin sulfate B / dermatan sulfate (IdoA2S-GalNAc4S), degradation product 3 + H2O => Chondroitin sulfate A (GalNAc4S-GlcA), degradation product 3 + L-Iduronate in the lysosome. Alpha-L-iduronidase, lysosomal, encoded by Idua. MetaNetX MNXR100800.
- Chondroitin sulfate E (GalNAc4,6diS-GlcA), free chain + H2O <=> Chondroitin sulfate E (GalNAc4,6diS-GlcA), degradation product 1 + H+ + Sulfate in the lysosome. N-acetylgalactosamine-4-sulfatase, lysosomal, encoded by Arsb or Arsb. MetaNetX MNXR104182.
- Chondroitin sulfate E (GalNAc4,6diS-GlcA), degradation product 1 + H2O <=> Chondroitin sulfate E (GalNAc4,6diS-GlcA), degradation product 2 + H+ + Sulfate in the lysosome. N-acetylgalactosamine-6-sulfatase, lysosomal, encoded by Ctsa and Glb1 and Galns and Neu1. MetaNetX MNXR104233.
- Chondroitin sulfate E (GalNAc4,6diS-GlcA), degradation product 2 + H2O => N-Acetyl-D-galactosamine + Chondroitin sulfate E (GalNAc4,6diS-GlcA), degradation product 3 in the lysosome. Beta-N-acetylhexosaminidase, lysosomal, encoded by (Hexa and Hexb) or Hexb or Hexa. MetaNetX MNXR101834.
- Chondroitin sulfate E (GalNAc4,6diS-GlcA), degradation product 3 + H2O => Chondroitin sulfate E (GalNAc4,6diS-GlcA), degradation product 4 + D-Glucuronate in the lysosome. Beta-glucuronidase, lysosomal, encoded by Gusb. MetaNetX MNXR100161.
- Chondroitin sulfate E (GalNAc4,6diS-GlcA), degradation product 4 + 3 H2O => N-Acetyl-D-galactosamine + Chondroitin sulfate E (GalNAc4,6diS-GlcA), degradation product 7 + 2 H+ + 2 Sulfate in the lysosome. Beta-N-acetylhexosaminidase A, lysosomal, encoded by Hexa or (Hexa and Hexb). MetaNetX MNXR101856.
- Chondroitin sulfate E (GalNAc4,6diS-GlcA), degradation product 7 + 5 H2O => 2 D-Galactose + D-Glucuronate + 2 H+ + 2 Sulfate + D-Xylose in the lysosome. Degradation of proteoglycan linkage region, lysosomal, no gene assigned. MetaNetX MNXR101074.
- Chondroitin sulfate E (GalNAc4,6diS-GlcA), degradation product 4 + H2O <=> Chondroitin sulfate E (GalNAc4,6diS-GlcA), degradation product 5 + H+ + Sulfate in the lysosome. N-acetylgalactosamine-4-sulfatase, lysosomal, encoded by Arsb or Arsb. MetaNetX MNXR104183.
- Chondroitin sulfate E (GalNAc4,6diS-GlcA), degradation product 5 + H2O <=> Chondroitin sulfate E (GalNAc4,6diS-GlcA), degradation product 6 + H+ + Sulfate in the lysosome. N-acetylgalactosamine-6-sulfatase, lysosomal, encoded by Ctsa and Glb1 and Galns and Neu1. MetaNetX MNXR104234.
- Chondroitin sulfate E (GalNAc4,6diS-GlcA), degradation product 6 + H2O => N-Acetyl-D-galactosamine + Chondroitin sulfate E (GalNAc4,6diS-GlcA), degradation product 7 in the lysosome. Beta-N-acetylhexosaminidase, lysosomal, encoded by (Hexa and Hexb) or Hexb or Hexa. MetaNetX MNXR101835.
- Chondroitin sulfate C (GalNAc6S-GlcA), free chain + H2O <=> Chondroitin sulfate C (GalNAc6S-GlcA), degradation product 1 + H+ + Sulfate in the lysosome. N-acetylgalactosamine-6-sulfatase, lysosomal, encoded by Ctsa and Glb1 and Galns and Neu1. MetaNetX MNXR104229.
- Chondroitin sulfate C (GalNAc6S-GlcA), degradation product 1 + H2O => N-Acetyl-D-galactosamine + Chondroitin sulfate C (GalNAc6S-GlcA), degradation product 2 in the lysosome. Beta-N-acetylhexosaminidase, lysosomal, encoded by Hexa or (Hexa and Hexb) or Hexb. MetaNetX MNXR101830.
- Chondroitin sulfate C (GalNAc6S-GlcA), degradation product 2 + H2O => Chondroitin sulfate C (GalNAc6S-GlcA), degradation product 3 + D-Glucuronate in the lysosome. Beta-glucuronidase, lysosomal, encoded by Gusb. MetaNetX MNXR100159.
- Chondroitin sulfate C (GalNAc6S-GlcA), degradation product 3 + 2 H2O => N-Acetyl-D-galactosamine + Chondroitin sulfate C (GalNAc6S-GlcA), degradation product 5 + H+ + Sulfate in the lysosome. Beta-N-acetylhexosaminidase A, lysosomal, encoded by Hexa or (Hexa and Hexb). MetaNetX MNXR101852.
- Chondroitin sulfate C (GalNAc6S-GlcA), degradation product 5 + 4 H2O => 2 D-Galactose + D-Glucuronate + H+ + Sulfate + D-Xylose in the lysosome. Degradation of proteoglycan linkage region, lysosomal, no gene assigned. MetaNetX MNXR101073.
- Chondroitin sulfate C (GalNAc6S-GlcA), degradation product 3 + H2O <=> Chondroitin sulfate C (GalNAc6S-GlcA), degradation product 4 + H+ + Sulfate in the lysosome. N-acetylgalactosamine-6-sulfatase, lysosomal, encoded by Ctsa and Glb1 and Galns and Neu1. MetaNetX MNXR104230.
- Chondroitin sulfate C (GalNAc6S-GlcA), degradation product 4 + H2O => N-Acetyl-D-galactosamine + Chondroitin sulfate C (GalNAc6S-GlcA), degradation product 5 in the lysosome. Beta-N-acetylhexosaminidase, lysosomal, encoded by Hexa or (Hexa and Hexb) or Hexb. MetaNetX MNXR101831.
- Chondroitin sulfate D (GlcNAc6S-GlcA2S), free chain + H2O <=> Chondroitin sulfate D (GlcNAc6S-GlcA2S), degradation product 1 + H+ + Sulfate in the lysosome. N-acetylgalactosamine-6-sulfatase, lysosomal, encoded by Ctsa and Glb1 and Galns and Neu1. MetaNetX MNXR104231.
- Chondroitin sulfate D (GlcNAc6S-GlcA2S), degradation product 1 + H2O => N-Acetyl-D-galactosamine + Chondroitin sulfate D (GlcNAc6S-GlcA2S), degradation product 2 in the lysosome. Beta-N-acetylhexosaminidase, lysosomal, encoded by (Hexa and Hexb) or Hexb or Hexa. MetaNetX MNXR101832.
- Chondroitin sulfate D (GlcNAc6S-GlcA2S), degradation product 2 + H2O => Chondroitin sulfate D (GlcNAc6S-GlcA2S), degradation product 3 + H+ + Sulfate in the lysosome. Glucuronate-2-sulfatase, lysosomal, no gene assigned. MetaNetX MNXR104162.
- Chondroitin sulfate D (GlcNAc6S-GlcA2S), degradation product 3 + H2O => Chondroitin sulfate D (GlcNAc6S-GlcA2S), degradation product 4 + D-Glucuronate in the lysosome. Beta-glucuronidase, lysosomal, encoded by Gusb. MetaNetX MNXR100160.
- Chondroitin sulfate D (GlcNAc6S-GlcA2S), degradation product 4 + 2 H2O => N-Acetyl-D-galactosamine + Chondroitin sulfate D (GlcNAc6S-GlcA2S), degradation product 6 + H+ + Sulfate in the lysosome. Beta-N-acetylhexosaminidase A, lysosomal, encoded by Hexa or (Hexa and Hexb). MetaNetX MNXR101854.
- Chondroitin sulfate D (GlcNAc6S-GlcA2S), degradation product 6 + H2O => Chondroitin sulfate C (GalNAc6S-GlcA), degradation product 5 + H+ + Sulfate in the lysosome. Glucuronate-2-sulfatase, lysosomal, no gene assigned. MetaNetX MNXR104163.
- Chondroitin sulfate D (GlcNAc6S-GlcA2S), degradation product 4 + H2O <=> Chondroitin sulfate D (GlcNAc6S-GlcA2S), degradation product 5 + H+ + Sulfate in the lysosome. N-acetylgalactosamine-6-sulfatase, lysosomal, encoded by Ctsa and Glb1 and Galns and Neu1. MetaNetX MNXR104232.
- Chondroitin sulfate D (GlcNAc6S-GlcA2S), degradation product 5 + H2O => N-Acetyl-D-galactosamine + Chondroitin sulfate D (GlcNAc6S-GlcA2S), degradation product 6 in the lysosome. Beta-N-acetylhexosaminidase, lysosomal, encoded by (Hexa and Hexb) or Hexb or Hexa. MetaNetX MNXR101833.
- Chondroitin sulfate B / dermatan sulfate (IdoA2S-GalNAc4S) proteoglycan + H2O => Protein-linked serine residue (glycosaminoglycan attachment site) + Chondroitin sulfate B / dermatan sulfate (IdoA2S-GalNAc4S), free chain in the lysosome. Chondroitin sulfate B proteoglycan protease, lysosome (endosome), no gene assigned. MetaNetX MNXR96922.
- Chondroitin sulfate B / dermatan sulfate (IdoA2S-GalNAc4S), free chain + 2 H2O => N-Acetyl-D-galactosamine + Chondroitin sulfate B / dermatan sulfate (IdoA2S-GalNAc4S), degradation product 2 + H+ + Sulfate in the lysosome. Beta-N-acetylhexosaminidase A, lysosomal, encoded by Hexa or (Hexa and Hexb). MetaNetX MNXR101850.
- Chondroitin sulfate C (GalNAc6S-GlcA) proteoglycan + H2O => Protein-linked serine residue (glycosaminoglycan attachment site) + Chondroitin sulfate C (GalNAc6S-GlcA), free chain in the lysosome. Chondroitin sulfate C proteoglycan protease, lysosome (endosome), no gene assigned. MetaNetX MNXR96923.
- Chondroitin sulfate C (GalNAc6S-GlcA), free chain + 2 H2O => N-Acetyl-D-galactosamine + Chondroitin sulfate C (GalNAc6S-GlcA), degradation product 2 + H+ + Sulfate in the lysosome. Beta-N-acetylhexosaminidase A, lysosomal, encoded by Hexa or (Hexa and Hexb). MetaNetX MNXR101851.
- Chondroitin sulfate D (GlcNAc6S-GlcA2S) proteoglycan + H2O => Protein-linked serine residue (glycosaminoglycan attachment site) + Chondroitin sulfate D (GlcNAc6S-GlcA2S), free chain in the lysosome. Chondroitin sulfate D proteoglycan protease, lysosome (endosome), no gene assigned. MetaNetX MNXR96924.
- Chondroitin sulfate D (GlcNAc6S-GlcA2S), free chain + 2 H2O => N-Acetyl-D-galactosamine + Chondroitin sulfate D (GlcNAc6S-GlcA2S), degradation product 2 + H+ + Sulfate in the lysosome. Beta-N-acetylhexosaminidase A, lysosomal, encoded by Hexa or (Hexa and Hexb). MetaNetX MNXR101853.
- Chondroitin sulfate E (GalNAc4,6diS-GlcA) proteoglycan + H2O => Protein-linked serine residue (glycosaminoglycan attachment site) + Chondroitin sulfate E (GalNAc4,6diS-GlcA), free chain in the lysosome. Chondroitin sulfate E proteoglycan protease, lysosome (endosome), no gene assigned. MetaNetX MNXR96925.
- Chondroitin sulfate E (GalNAc4,6diS-GlcA), free chain + 3 H2O => N-Acetyl-D-galactosamine + Chondroitin sulfate E (GalNAc4,6diS-GlcA), degradation product 3 + 2 H+ + 2 Sulfate in the lysosome. Beta-N-acetylhexosaminidase A, lysosomal, encoded by Hexa or (Hexa and Hexb). MetaNetX MNXR101855.